One lipid class (a kind of Ganglioside GP1c alpha), from SwissLipids.
SMILES: [C@]1(O[C@]([C@@H]([C@H](C1)O)NC(C)=O)([C@@H]([C@H](O)CO)O)[H])(O[C@H]2[C@H]([C@H](O[C@H]([C@@H]2O)O[C@@H]3[C@H]([C@H](O[C@@H]4[C@H](O[C@]5(O[C@]([C@@H]([C@H](C5)O)NC(C)=O)([C@@H]([C@H](O[C@]6(O[C@]([C@@H]([C@H](C6)O)NC(C)=O)([C@@H]([C@@H](CO)O[C@]7(O[C@]([C@@H]([C@H](C7)O)NC(C)=O)([C@@H]([C@@H](CO)O)O)[H])C(=O)[O-])O)[H])C(=O)[O-])CO)O)[H])C([O-])=O)[C@H]([C@H](O[C@@H]8[C@H](O[C@@H](OC[C@@H]([C@@H](CCCCCCCCCCCCCCCCC)O)NC(=O)*)[C@@H]([C@H]8O)O)CO)O[C@@H]4CO)O)O[C@H](CO[C@]9(O[C@]([C@@H]([C@H](C9)O)NC(C)=O)([C@@H]([C@@H](CO)O)O)[H])C(=O)[O-])[C@@H]3O)NC(C)=O)CO)O)C([O-])=O

The entry described above is Ganglioside GP1c alpha(d20:0).